CellML model, repository ModelEngineering/ExplorerSB: Function of Stretch Activation in Heart Muscle

Publication: PMID 16446501

This model runs in PCEnv and COR, but does not recreate the published results. The units are continuous throughout, but since most of the model parameters were not defined in the paper, they were set to 1, which does not generate correct results. All the equations are correct, either taken from the paper or referenced papers (and are listed as such). The model authors have been contacted.
ABSTRACT: Stretch activation is an intrinsic length-sensing mechanism that allows muscle to function with an autonomous regulation that reduces reliance on extrinsic regulatory systems. This autonomous regulation is most dramatic in asynchronous insect flight muscle and gives rise to wing beat frequencies that exceed the frequency capacity of neural motor control systems. Stretch activation in insect flight muscle allows the contractile features of the flight muscle to be matched and tuned to the wing-thorax-aerodynamic load to ensure proper muscle contraction frequency and effort for flight (Pringle, 1977); a role for which intrinsic autonomous regulation is especially suited. In stretch-sensitive insect flight muscles, neurally controlled intracellular calcium plays a permissive role (it needs to be present at adequate levels to allow the intrinsic stretch activation mechanisms to operate) but it is not the dominant player in force generation or in work production. That role belongs to stretch itself, which activates the myofilament system in such a way (i.e., with appropriate phase delay) to generate force and perform rhythmic work.
The original paper reference is cited below:
Function of Stretch Activation in Heart Muscle, Kenneth B. Campbell, Murali Chandra, 2006, Journal of General Physiology , 127, 89-94. PubMed ID: 16446501

Component equations
  values: R_on = 1, A = 0, alpha = 0.1, k_a = 0 per second, x = 1 um
  D = 1 - A
  F = A * epsilon * x
  d(R_on)/dtime = (-((k_off + k_XB + alpha * k_on) / (1 + alpha) + f * D)) * R_on + (g - (k_XB + alpha * k_on) / (1 + alpha)) * A + (k_XB + alpha * k_on / (1 + alpha)) * beta * (L - L_0)
  d(A)/dtime = f * D * R_on - g * A
  d(x)/dtime = (-g) * (x - x_0) + dL_dt
  k_XB = k_a * A
Component undefined_parameters
  values: x_0 = 1 um, epsilon = 1 force per um, beta = 2 per um, g = 1 per second, f = 1 per second, k_off = 1 per second, k_on = 1 per second
Component parameters_stelzer_et_al
  values: L = 2.12 um, L_0 = 2.12 um
  dL_dt = {10.6 if 0.001 < time and time <= 0.003; otherwise 0}
  d(L)/dtime = dL_dt